EC 3.1.1.93: mycophenolic acid acyl-glucuronide esterase

Reaction catalysed:
- mycophenolic acid O-acyl-beta-D-glucuronide + H2O = mycophenolate + D-glucuronate + H(+)
Other names: AcMPAG deglucuronidase; mycophenolic acid acyl-glucuronide deglucuronidase
Comments:
- This liver enzyme deglucuronidates mycophenolic acid O-acyl-glucuronide, a metabolite of the immunosuppressant drug mycophenolate that is thought to be immunotoxic.
Class: Hydrolases (EC 3.-.-.-) > Acting on ester bonds (EC 3.1.-.-) > Carboxylic ester hydrolases (EC 3.1.1.-)
Rhea reactions: mycophenolic acid O-acyl-beta-D-glucuronide + H2O = mycophenolate + D-glucuronate + H(+) (RHEA:34179)

Swiss-Prot proteins (5 in 5 organisms):
- Bos taurus (Bovine): ABHD10 (Q5E9H9)
- Homo sapiens (Human): ABHD10 (Q9NUJ1)
- Mus musculus (Mouse): Abhd10 (Q6PE15)
- Pongo abelii (Sumatran orangutan) (Pongo pygmaeus abelii): ABHD10 (Q5REX5)
- Rattus norvegicus (Rat): Abhd10 (Q5I0K5)
